Cumulative HLA class I and APM defects across gliomas from TCGA
PMC5993488

Text mining of the figure suggests these Homo sapiens genes: JAK2, IRF1, CIITA, TAP2, TAPBP, ERAP2
